Curated chemical-gene interactions, Comparative Toxicogenomics Database
Organism: Mus musculus

Effects on cell and tissue processes:
- the compound results in decreased acetyl-CoA carboxylase activity, in Embryo, Mammalian, Fibroblasts (PMID 39695227)
- the compound results in increased AMP-activated protein kinase activity, in Embryo, Mammalian, Fibroblasts (PMID 39695227)
- [tris(chloroethyl)phosphate affects epinephrine metabolic process] which results in increased abundance of the compound, in Liver (PMID 35780845)

Compound: mandelic acid (MeSH C037938)
